OR8K3 (Homo sapiens): relations recorded in Comparative Toxicogenomics Database

OR8K3 is affected by benzo[a]pyrene [PMID 27901495].